Reaction: 2 2,2'-azino-bis-(3-ethylbenzothiazoline-6-sulfonate) radical + e(-) (MNXM861) = 2 2,2'-azino-bis-(3-ethylbenzothiazoline-6-sulfonate) (MNXM14106)
Not balanced or not checked.
Compounds:
- 2,2'-azino-bis-(3-ethylbenzothiazoline-6-sulfonate) radical (named as in the source reaction)
- e(-) (MNXM861; chebi:10545)
- 2,2'-azino-bis-(3-ethylbenzothiazoline-6-sulfonate) (MNXM14106; metacycM:CPD-12796), C18H16N4O6S4, charge -2, SMILES CCN1C2=C(C=C(S(=O)(=O)[O-])C=C2)S/C1=N\N=C1\SC2=C(C=CC(S(=O)(=O)[O-])=C2)N1CC

The same reaction in each source database:
- ModelSEED: e- + 2 2,2'-azino-bis-(3-ethylbenzothiazoline-6-sulfonate) radical cation = 2 H+ + 2 2,2'-azino-bis-(3-ethylbenzothiazoline-6-sulfonate)

Names: RXN-12364.c
EC numbers: 1.10.3.-
Source identifiers: ModelSEED rxn22824
MetaNetX MNXR176379
